Pyruvate metabolism in Acinetobacter baumannii ATCC 19606 = CIP 70.34 = JCM 6841
Subsystem of Curated model of A. baumannii ATCC 19606 (BioModels MODEL2406250008), a genome-scale metabolic model of Acinetobacter baumannii ATCC 19606 = CIP 70.34 = JCM 6841. It holds 28 reactions and 40 genes.

- (S)-Lactate + 2 Ferricytochrome c <-> Pyruvate + 2 Ferrocytochrome c + 2 H+ in the cytoplasm. (S)-Lactate:ferricytochrome-c 2-oxidoreductase (EC 1.1.2.3), encoded by PROKKA_01035.
- Thiamin diphosphate + Pyruvate -> 2-(alpha-Hydroxyethyl)thiamine diphosphate + CO2 in the cytoplasm. pyruvate:thiamin diphosphate acetaldehydetransferase (decarboxylating) (EC 1.2.4.1), encoded by PROKKA_02978 and PROKKA_02979.
- 2-(alpha-Hydroxyethyl)thiamine diphosphate + Enzyme N6-(lipoyl)lysine <-> S-Acetyldihydrolipoamide + Thiamin diphosphate in the cytoplasm. pyruvate dehydrogenase subunit E1 (EC 1.2.4.1), encoded by PROKKA_01227 or (PROKKA_02978 and PROKKA_02979).
- ATP + Pyruvate + H2O -> AMP + Phosphoenolpyruvate + Orthophosphate in the cytoplasm. ATP:pyruvate,water phosphotransferase (EC 2.7.9.2), encoded by PROKKA_02477.
- HCO3- + Phosphoenolpyruvate -> Oxaloacetate + Orthophosphate in the cytoplasm. Phosphate:oxaloacetate carboxy-lyase (EC 4.1.1.31), encoded by PROKKA_01347.
- (S)-Malate + NAD+ <-> NADH + Oxaloacetate + H+ in the cytoplasm. (S)-malate:NAD+ oxidoreductase (EC 1.1.1.37, 1.1.1.299), encoded by PROKKA_01623.
- GTP + Oxaloacetate -> GDP + Phosphoenolpyruvate + CO2 in the cytoplasm. GTP:oxaloacetate carboxy-lyase (adding GTP;phosphoenolpyruvate-forming) (EC 4.1.1.32), encoded by PROKKA_01931.
- ITP + Oxaloacetate -> IDP + Phosphoenolpyruvate + CO2 in the cytoplasm. ITP:oxaloacetate carboxy-lyase (adding ITP; phosphoenolpyruvate-forming) (EC 4.1.1.32), encoded by PROKKA_01931.
- (S)-Lactate + NAD+ <-> Pyruvate + NADH + H+ in the cytoplasm. (S)-Lactate:NAD+ oxidoreductase (EC 1.1.1.27), encoded by PROKKA_02376.
- Pyruvate + NADH + H+ <-> (R)-Lactate + NAD+ in the cytoplasm. (R)-Lactate:NAD+ oxidoreductase (EC 1.1.1.28), encoded by PROKKA_01034.
- Acetaldehyde + NAD+ + 2 H2O -> NADH + Acetate + H+ in the cytoplasm. Acetaldehyde:NAD+ oxidoreductase (EC 1.2.1.3, 1.2.1.5), encoded by PROKKA_03701 or PROKKA_02119 or PROKKA_02541 or PROKKA_00219.
- ATP + Acetate -> Diphosphate + Acetyl adenylate in the cytoplasm. ATP:acetate adenylyltransferase (EC 6.2.1.1), encoded by PROKKA_02495 or PROKKA_01207 or PROKKA_00999.
- Acetyl adenylate + CoA <-> AMP + Acetyl-CoA in the cytoplasm. acetyl adenylate:CoA acetyltransferase (EC 6.2.1.1), encoded by PROKKA_02495 or PROKKA_01207 or PROKKA_00999.
- Acetyl-CoA + Orthophosphate <-> Acetyl phosphate + CoA in the cytoplasm. acetyl-CoA:phosphate acetyltransferase (EC 2.3.1.8), encoded by PROKKA_00635.
- Acetyl phosphate + ADP -> Acetate + ATP in the cytoplasm. ATP:acetate phosphotransferase (EC 2.7.2.1, 2.7.2.15), encoded by PROKKA_00634.
- Acetate + Succinyl-CoA <-> Acetyl-CoA + Succinate in the cytoplasm. succinyl-CoA:acetate CoA-transferase (EC 2.8.3.18), encoded by PROKKA_01414.
- Acetyl-CoA + Glyoxylate + H2O -> (S)-Malate + CoA in the cytoplasm. acetyl-CoA:glyoxylate C-acetyltransferase (thioester-hydrolysing, carboxymethyl-forming) (EC 2.3.3.9), encoded by PROKKA_03077.
- (S)-Malate + NAD+ -> Pyruvate + CO2 + NADH + H+ in the cytoplasm. (S)-malate:NAD+ oxidoreductase (decarboxylating) (EC 1.1.1.38, 1.1.1.39), encoded by PROKKA_00964 or PROKKA_02211.
- (S)-Malate + NADP+ -> Pyruvate + CO2 + NADPH + H+ in the cytoplasm. (S)-Malate:NADP+ oxidoreductase(oxaloacetate-decarboxylating) (EC 1.1.1.40), encoded by PROKKA_00964 or PROKKA_02211.
- Fumarate + H2O <-> (S)-Malate in the cytoplasm. (S)-malate hydro-lyase (fumarate-forming) (EC 4.2.1.2), encoded by PROKKA_02635 or PROKKA_00636.
- (S)-Malate + FAD -> FADH2 + Oxaloacetate in the cytoplasm. (S)-Malate:FAD oxidoreductase (EC 1.1.5.4), encoded by PROKKA_00188.
- Acetyl-CoA + ATP + HCO3- -> Malonyl-CoA + ADP + Orthophosphate in the cytoplasm. Acetyl-CoA:carbon-dioxide ligase (ADP-forming) (EC 6.4.1.2), encoded by (PROKKA_02610 or PROKKA_01722 or PROKKA_02609 or PROKKA_00534) and (PROKKA_03741 or PROKKA_02609 or PROKKA_03601).
- alpha-Isopropylmalate + CoA <-> Acetyl-CoA + 3-Methyl-2-oxobutanoic acid + H2O in the cytoplasm. acetyl-CoA:3-methyl-2-oxobutanoate C-acetyltransferase (thioester-hydrolysing, carboxymethyl-forming) (EC 2.3.3.13), encoded by PROKKA_00644.
- Acetaldehyde + NADP+ + 2 H2O -> Acetate + NADPH + H+ in the cytoplasm. Acetaldehyde:NADP+ oxidoreductase (EC 1.2.1.4, 1.2.1.5, 1.2.1.-), encoded by PROKKA_03701 or PROKKA_02119 or PROKKA_02541 or PROKKA_00219.
- Enzyme N6-(dihydrolipoyl)lysine + NAD+ -> Enzyme N6-(lipoyl)lysine + NADH + H+ in the cytoplasm. enzyme N6-(dihydrolipoyl)lysine:NAD+ oxidoreductase (EC 1.8.1.4), encoded by PROKKA_01887 or PROKKA_01788 or PROKKA_02976.
- H2O + Methylglyoxal -> (R)-Lactate in the cytoplasm. (R)-lactate hydro-lyase (EC 4.2.1.130), encoded by PROKKA_01828.
- (R)-S-Lactoylglutathione + H2O -> Glutathione + (R)-Lactate in the cytoplasm. (R)-S-Lactoylglutathione hydrolase (EC 3.1.2.6), encoded by PROKKA_02450 or PROKKA_02971.
- Glutathione + Methylglyoxal <-> (R)-S-Lactoylglutathione in the cytoplasm. (R)-S-Lactoylglutathione methylglyoxal-lyase (isomerizing) (EC 4.4.1.5), encoded by PROKKA_02143.